# Air, medical (USP)
KEGG drug D03043
Also called: Medical air (USP); Air (TN)

[Efficacy]
  Medical gases

[Products]
  AIR (- INDUSTRIAL WELDING SUPPLY CO. OF HARVEY) ,

[Classification]
  Anatomical Therapeutic Chemical (ATC) classification > V VARIOUS > V03 ALL OTHER THERAPEUTIC PRODUCTS > V03A ALL OTHER THERAPEUTIC PRODUCTS > V03AN Medical gases > V03AN05 Medical air

[Comment]
  ATC code: V03AN05
  Product: D03043<US>

[Cross-references]
  PubChem: 17397198
